Regulon: YwzG regulon
Species: Streptococcus gallolyticus UCN34
Database: RegPrecise 3
Biological process: Transport
Regulator family: PadR
Regulator locus tag: GALLO_2226
Regulog: YwzG - Streptococcaceae
Regulator type: Transcription factor
Regulation mode: repressor
Size: 3 genes in 1 operons
Method: comparative genomics reconstruction; positions are relative to the first gene's start codon

Regulated operons:
- ywzG-lp_3217-lp_3218. Site: TATATAAAATTTTTACATA at -35 (score 6.8). Genes: ywzG (GALLO_2226): Predicted transcriptional regulator, PadR family; lp_3217 (GALLO_2227): Predicted integral membrane protein; lp_3218 (GALLO_2228): Conserved hypothetical protein.
